Tetrahydrofolate interconversion in Yersinia pestis bv. Antiqua (strain Angola)

Class: One-carbon metabolism

Member: Bifunctional protein FolD, gene folD (YpAngola_A1281), UniProt A9R256, EC 1.5.1.5, 3.5.4.9
  (6R)-5,10-methylene-5,6,7,8-tetrahydrofolate + NADP(+) = (6R)-5,10-methenyltetrahydrofolate + NADPH [RHEA:22812]
  (6R)-5,10-methenyltetrahydrofolate + H2O = (6R)-10-formyltetrahydrofolate + H(+) [RHEA:23700]
  Evidence for the pathway: by sequence model
Member: Serine hydroxymethyltransferase, gene glyA (YpAngola_A0445), UniProt A9R8C1, EC 2.1.2.1
  (6R)-5,10-methylene-5,6,7,8-tetrahydrofolate + glycine + H2O = (6S)-5,6,7,8-tetrahydrofolate + L-serine [RHEA:15481]
  Cofactors: pyridoxal 5'-phosphate
  Location: Cytoplasm
  Function: Catalyzes the reversible interconversion of serine and glycine with tetrahydrofolate (THF) serving as the one-carbon carrier. This reaction serves as the major source of one-carbon groups required for the biosynthesis of purines, thymidylate, methionine, and other important biomolecules. Also exhibits THF-independent aldolase activity toward beta-hydroxyamino acids, producing glycine and aldehydes, via a retro-aldol mechanism.
  Evidence for the pathway: by sequence model
